curvupallides biosynthetic gene cluster (FunBGCs FBGC00114)

Organism: Curvularia pallescens DSM 62482
Core enzymes: PKS-NRPS

Genes, in cluster order
- cpaN1 (BAZ95819.1; 584 aa, -): major facilitator superfamily transporter CpaN1
- cpaN2 (BAZ95820.1; 592 aa, -): transcription factor CpaN2
- cpaO (BAZ95821.1; 410 aa, -): FAD-dependent monooxygenase CpaO
- cpaP (BAZ95822.1; 322 aa, +): 2OG-Fe(II)-dependent dioxygenase CpaP
- cpaA (BAZ95823.1; 3871 aa, -): polyketide synthase-nonribosomal peptide synthetase CpaA
- cpaB (BAZ95824.1; 558 aa, -): FAD-linked oxidoreductase CpaB
- cpaC (BAZ95825.1; 507 aa, +): cytochrome P450 monooxygenase CpaC
- cpaD (BAZ95826.1; 486 aa, -): transcription factor CpaD
- cpaE (BAZ95827.1; 521 aa, +): transcription factor CpaE
- cpaF (BAZ95828.1; 600 aa, +): FAD-linked oxidoreductase CpaF
- cpaG (BAZ95829.1; 407 aa, +): dehydrogenase CpaG
- cpaH (BAZ95830.1; 169 aa, -): DUF3237 protein CpaH
- cpaI (BAZ95831.1; 557 aa, -): major facilitator superfamily transporter CpaI
- cpaJ (BAZ95832.1; 297 aa, +): short-chain dehydrogenase/reductase CpaJ
- cpaK (BAZ95833.1; 402 aa, -): methyltransferase CpaK
- cpaL (BAZ95834.1; 591 aa, +): FAD-linked oxidoreductase CpaL

References: PMID 28361537, doi:10.1021/acs.orglett.7b00559